A compound

Properties
Formula: C24H26N2O13
Exact mass: 550.1435
Mol weight: 550.47

Classification
Phytochemical compounds > Amino acid related compounds > Betalains > Betacyanins

This compound is Isobetanin.
KEGG compound C08551

Cross-references
CAS: 15121-53-6
PubChem: 10744
KNApSAcK: C00001593
NIKKAJI: J410.734I
